ND4L (NADH dehydrogenase, subunit 4L (complex I))
Signalling relations curated in SPIKE. Organism: Homo sapiens.

Member of: HP subcomplex (complex)
Interacts with: GPANK1 (Y2H) [PMID 14667819]; ABHD16A (Y2H) [PMID 17145710]